MRPS34
Organism: Homo sapiens
Identifier: P82930
Protein name: Small ribosomal subunit protein mS34

Regulation collected from pathway and interaction resources:
Binding partners, no direction known: DLG1 [HINT, HPRD; PMID 12507520, 30126976]; NFKBIL1 [InnateDB, SPIKE; PMID 17353931, 17145710]

Intercellular roles and location: intracellular